# Purine regulon

Organism: Vibrio splendidus LGP32
Source: RegPrecise 3
Regulator type: RNA regulatory element
Size: 1 genes in 1 operons
Method: comparative genomics reconstruction; positions are relative to the first gene's start codon

Regulated operons:
- pbuG. Element: CCGCGCAAACGATTA... at -157 (score 44.7). Genes: pbuG (VS_0162): Xanthine/uracil/thiamine/ascorbate permease family protein.

Biological process: Purine metabolism
Effector: Guanine; Adenine
Regulator family: RF00167
Regulog: Purine - Vibrionales
